MNXR130882: Ara-C kinase

Reaction: GDP + H(+) + dCMP = GTP + 2'-deoxycytidine
Mass and charge balanced.
EC numbers: 2.7.1.74 (deoxycytidine kinase)

The same reaction in each source database:
- SABIO-RK 11884: GTP + 2'-Deoxycytidine = dCMP + GDP
- ModelSEED rxn36686 (Ara-C kinase; 2'-deoxycytidine kinase; DEOXYCYTIDINE-KINASE-RXN.c.metaexp.GDP_GTP; NTP:deoxycytidine 5'-phosphotransferase; arabinofuranosylcytosine kinase; deoxycytidine kinase; deoxycytidine kinase (phosphorylating); deoxycytidine-cytidine kinase): GTP + Deoxycytidine = GDP + H+ + dCMP
